T-LGL Survival Network 2008 (SBML model, repository cristian11fg/cellcollective-boolean-reduction) (part 2 of 2)

Publication: PMID 18852469

T cell large granular lymphocyte (T-LGL) leukemia features a clonal expansion of antigen-primed, competent, cytotoxic T lymphocytes (CTL). To systematically understand signaling components that determine the survival of CTL in T-LGL leukemia, we constructed a T-LGL survival signaling network by integrating the signaling pathways involved in normal CTL activation and the known deregulations of survival signaling in leukemic T-LGL. This network was subsequently translated into a predictive, discrete, dynamic model. Our model suggests that the persistence of IL-15 and PDGF is sufficient to reproduce all known deregulations in leukemic T-LGL. This finding leads to the following predictions: (i) Inhibiting PDGF signaling induces apoptosis in leukemic T-LGL. (ii) Sphingosine kinase 1 and NF?B are essential for the long-term survival of CTL in T-LGL leukemia. (iii) NF?B functions downstream of PI3K and prevents apoptosis through maintaining the expression of myeloid cell leukemia sequence 1. (iv) T box expressed in T cells (T-bet) should be constitutively activated concurrently with NF?B activation to reproduce the leukemic T-LGL phenotype. We validated these predictions experimentally. Our study provides a model describing the signaling network involved in maintaining the long-term survival of competent CTL in humans. The model will be useful in identifying potential therapeutic targets for T-LGL leukemia and generating long-term competent CTL necessary for tumor and cancer vaccine development.

- SOCS [cytosol]: symbol S_51; initial 0; levels 0-1. Cytokine inducible SH2-containing protein [Homo sapiens (human)]
- Apoptosis [cytosol]: symbol S_52; initial 0; levels 0-1. Cell death
- FasT [cytosol]: symbol S_53; initial 0; levels 0-1. transcript of Fas (TNF receptor superfamily, member 6)
- DISC [cytosol]: symbol S_54; initial 0; levels 0-1. Death inducing signaling complex UniProt AcessionID: O14763 For more info: http://www.ncbi.nlm.nih.gov/mesh/?term=death+inducing+signaling+complex
- PLCG1 [cytosol]: symbol S_55; initial 0; levels 0-1. Phospholipase C, gamma 1 UniProt Accession ID: Q4LE43
- CTLA4 [cytosol]: symbol S_57; initial 0; levels 0-1. cytotoxic T-lymphocyte-associated protein 4 UniProt AccessionID: P16410 Gene Name: CTLA4
- GRB2 [cytosol]: symbol S_58; initial 0; levels 0-1. Growth factor receptor-bound protein 2 UniProt ID: P62993 Gene Name: GRB2 Gene ID: 2885
- BclxL [cytosol]: symbol S_59; initial 0; levels 0-1. Bcl-2-like protein 1 (BCL2L1) UniProt Accession ID: Q07817 B-cell CLL/lymphoma2 (BCL2) UniProt Accession ID: P10415
- ZAP70 [cytosol]: symbol S_61; initial 0; levels 0-1. zeta-chain (TCR) associated protein kinase 70kDa

Logical rules
- TRADD [cytosol]: level 1 if S_29 = 1 and not (S_22 = 1 or S_52 = 1 or S_18 = 1); otherwise 0
   inputs: TNF [cytosol] (activates), IAP [cytosol] (inhibits), Apoptosis [cytosol] (inhibits), A20 [cytosol] (inhibits)
   TNF positively regulates TRADD [1]. Apoptosis negatively regulates TRADD [1]. A20 directly inhibits TRADD [1, 3]. IAP directly inhibits TRADD [1, 2]
- BID [cytosol]: level 1 if S_10 = 1 and not (S_59 = 1 or S_52 = 1 or S_6 = 1) or S_4 = 1 and not (S_59 = 1 or S_52 = 1 or S_6 = 1); otherwise 0
   inputs: Apoptosis [cytosol] (inhibits), BclxL [cytosol] (inhibits), MCL1 [cytosol] (inhibits), GZMB [cytosol] (activates), Caspase [cytosol] (activates)
   Caspase positively regulates BID [1, 3, 4]. GZMB positively regulates BID [1, 2, 5, 6]. Apoptosis negatively regulates BID [1]. Bclxl negatively regulates BID [1]. MCL1 negatively regulates BID [1, 7].
- SMAD [cytosol]: level 1 if S_13 = 1 and not (S_52 = 1); otherwise 0
   inputs: Apoptosis [cytosol] (inhibits), GPCR [cytosol] (activates)
   GPCR positively regulates SMAD [1, 2]. Apoptosis negatively regulates SMAD [1]
- Caspase [cytosol]: level 1 if S_10 = 1 and S_2 = 1 and not (S_22 = 1 or S_52 = 1) or S_54 = 1 and not (S_52 = 1) or S_1 = 1 and S_2 = 1 and not (S_22 = 1 or S_52 = 1); otherwise 0
   inputs: DISC [cytosol] (activates), IAP [cytosol] (inhibits), Apoptosis [cytosol] (inhibits), BID [cytosol] (activates), TRADD [cytosol] (activates), GZMB [cytosol] (activates)
   BID in conjunction with either TRADD or GZMB positively regulates Caspase [1, 2, 6, 7, 8, 9]. DISC positively regulates Caspsase [1, 2]. Apoptosis negatively regulates Caspase [1]. IAP negatively regulates Caspase [1, 3, 4, 5].
- JAK [cytosol]: level 1 if S_12 = 1 and not (S_52 = 1 or S_51 = 1 or S_60 = 1) or S_49 = 1 and not (S_52 = 1 or S_51 = 1 or S_60 = 1) or S_8 = 1 and not (S_52 = 1 or S_51 = 1 or S_60 = 1) or S_15 = 1 and not (S_52 = 1 or S_51 = 1 or S_60 = 1); otherwise 0
   inputs: IFNG [cytosol] (activates), CD45 [extracellular] (inhibits), Apoptosis [cytosol] (inhibits), IL2RB [cytosol] (activates), IL2RA [cytosol] (activates), RANTES [cytosol] (activates), SOCS [cytosol] (inhibits)
   IFNG positively regulates JAK [1, 2]. IL2RA positively regulates JAK [1, 3, 4]. IL2RB positively regulates JAK [1, 6]. RANTES positively regulates JAK [1, 7]. Apoptosis negatively regulates JAK [1]. CD45 negatively regulates JAK [1, 5]. SOCS negatively regulates JAK [1].
- MCL1 [cytosol]: level 1 if S_8 = 1 and S_16 = 1 and S_27 = 1 and S_33 = 1 and not (S_52 = 1); otherwise 0
   inputs: Apoptosis [cytosol] (inhibits), IL2RB [cytosol] (activates), STAT3 [cytosol] (activates), PI3K [cytosol] (activates), NFKB [cytosol] (activates)
   IL2RB, NFKB, PI3K, and STAT3 all in conjunction positively regulates MCL1 [1, 2, 3, 4, 5, 6, 7, 8]. Apoptosis negatively regulates MCL1 [1].
- Ceramide [cytosol]: level 1 if S_36 = 1 and not (S_52 = 1 or S_39 = 1); otherwise 0
   inputs: Apoptosis [cytosol] (inhibits), S1P [cytosol] (inhibits), Fas [cytosol] (activates)
   Fas positively regulates Ceramide [1]. Apoptosis negatively regulates Ceramide [1]. S1P negatively regulates Ceramide [1, 2].
- IL2RB [cytosol]: level 1 if S_46 = 1 and (S_26 = 1 or S_56 = 1) and not (S_52 = 1); otherwise 0
   inputs: Apoptosis [cytosol] (inhibits), IL2 [cytosol] (activates), IL15 [extracellular] (activates), IL2RBT [cytosol] (activates)
   Il2RBT in conjunction with either IL15 or IL2 positively regulates IL2RB [1, 2, 3, 4]. Apoptosis negatively regulates IL2RB [1].
- sFas [cytosol]: level 1 if S_53 = 1 and not (S_52 = 1); otherwise 0
   inputs: Apoptosis [cytosol] (inhibits), FasT [cytosol] (activates)
   FasT positively regulates sFas [1]. Apoptosis negatively regulates sFas [1].
- GZMB [cytosol]: level 1 if S_17 = 1 and S_15 = 1 and not (S_52 = 1) or S_11 = 1 and not (S_52 = 1); otherwise 0
   inputs: CREB [cytosol] (activates), IFNG [cytosol] (activates), Apoptosis [cytosol] (inhibits), TBET [cytosol] (activates)
   CREB in conjunction with IFNG positively regulate GZMB [1]. TBET positively regulates GZMB [1, 2]. Apoptosis negatively regulates GZMB [1].
- TBET [cytosol]: level 1 if S_11 = 1 and not (S_52 = 1) or S_5 = 1 and not (S_52 = 1); otherwise 0
   inputs: Apoptosis [cytosol] (inhibits), TBET [cytosol] (activates), JAK [cytosol] (activates)
   TBET positively regulates itself [1]. JAK positively regulates TBET [1, 2]. Apoptosis negatively regulates TBET [1]
- IL2RA [cytosol]: level 1 if S_26 = 1 and S_21 = 1 and not (S_52 = 1 or S_12 = 1); otherwise 0
   inputs: IL2RAT [cytosol] (activates), Apoptosis [cytosol] (inhibits), IL2 [cytosol] (activates), IL2RA [cytosol] (inhibits)
   IL2 positively regulates IL2RA [1, 3]. IL2RA positively regulates IL2RA [1, 2]. IL2RAT positively regulates IL2RA [1]. Apoptosis negatively regulates IL2RA [1]
- GPCR [cytosol]: level 1 if S_39 = 1 and not (S_52 = 1); otherwise 0
   inputs: Apoptosis [cytosol] (inhibits), S1P [cytosol] (activates)
   S1P positively regulates GPCR [1, 2, 3, 4]. Apoptosis negatively regulates GPCR [1].
- TCR [cytosol]: level 1 if S_40 = 1 and not (S_52 = 1 or S_57 = 1); otherwise 0
   inputs: CTLA4 [cytosol] (inhibits), Apoptosis [cytosol] (inhibits), Stimuli [extracellular] (activates)
   Stimuli positively regulates TCR [1, 2]. Apoptosis negatively regulates TCR [1]. CTLA4 negatively regulates TCR [1, 3].
- IFNG [cytosol]: level 1 if S_26 = 1 and S_34 = 1 and not (S_24 = 1 or S_3 = 1 or S_52 = 1) or S_40 = 1 and S_34 = 1 and not (S_24 = 1 or S_3 = 1 or S_52 = 1) or S_56 = 1 and S_34 = 1 and not (S_24 = 1 or S_3 = 1 or S_52 = 1); otherwise 0
   inputs: P2 [cytosol] (inhibits), Apoptosis [cytosol] (inhibits), IL2 [cytosol] (activates), Stimuli [extracellular] (activates), SMAD [cytosol] (inhibits), IFNGT [cytosol] (activates), IL15 [extracellular] (activates)
   IL15 positively regulates IFNG [1]. IL2 positively regulates IFNG [1]. IFNG
- STAT3 [cytosol]: level 1 if S_5 = 1 and not (S_52 = 1); otherwise 0
   inputs: Apoptosis [cytosol] (inhibits), JAK [cytosol] (activates)
   JAK positively regulates STAT3 [1, 2, 3]. Apoptosis negatively regulates STAT3 [1]
- CREB [cytosol]: level 1 if S_50 = 1 and S_38 = 1 and not (S_52 = 1); otherwise 0
   inputs: IFNG [extracellular] (activates), Apoptosis [cytosol] (inhibits), ERK [cytosol] (activates)
   ERK positively regulates CREB [1, 3, 4]. IFN positively regulates CREB [1, 2]. Apoptosis negatively regulates CREB [1].
- A20 [cytosol]: level 1 if S_33 = 1 and not (S_52 = 1); otherwise 0
   inputs: Apoptosis [cytosol] (inhibits), NFKB [cytosol] (activates)
   NFKB positively regulates A20 [1]. Apoptosis negatively regulates A20 [1].
- PDGFR [cytosol]: level 1 if S_42 = 1 and not (S_52 = 1) or S_39 = 1 and not (S_52 = 1); otherwise 0
   inputs: PDGF [extracellular] (activates), Apoptosis [cytosol] (inhibits), S1P [cytosol] (activates)
   S1P positively regulates PDGFR [1, 2]. PDGF positively regulates PDGFR [1, 2]. Apoptosis negatively regulates PDGFR [1].
- SPHK1 [cytosol]: level 1 if S_19 = 1 and not (S_52 = 1); otherwise 0
   inputs: PDGFR [cytosol] (activates), Apoptosis [cytosol] (inhibits)
   PDGFR positively regulates SPHK1 [1, 2, 3]. Apoptosis negatively regulates SPHK1 [1].
- IL2RAT [cytosol]: level 1 if S_26 = 1 and (S_16 = 1 or S_33 = 1) and not (S_52 = 1); otherwise 0
   inputs: Apoptosis [cytosol] (inhibits), IL2 [cytosol] (activates), STAT3 [cytosol] (activates), NFKB [cytosol] (activates)
   IL2 in conjunction with either STAT3 or NFKB positively regulates IL2RAT [1, 2, 3, 4]. Apoptosis negatively regulates IL2RAT [1].
- IAP [cytosol]: level 1 if S_33 = 1 and not (S_2 = 1 or S_52 = 1); otherwise 0
   inputs: Apoptosis [cytosol] (inhibits), BID [cytosol] (inhibits), NFKB [cytosol] (activates)
   NFKB activates the transcription of IAP [1, 2, 3]. BID negatively regulates IAP [1]. Apoptosis negatively regulates IAP [1]
- RAS [cytosol]: level 1 if S_58 = 1 and not (S_52 = 1 or S_41 = 1) or S_55 = 1 and not (S_52 = 1 or S_41 = 1); otherwise 0
   inputs: GAP [cytosol] (inhibits), Apoptosis [cytosol] (inhibits), PLCG1 [cytosol] (activates), GRB2 [cytosol] (activates)
   GRB2 positively regulates Ras [1]. PDGFR positively regulates Ras [1]. Apop
- P2 [cytosol]: level 1 if S_24 = 1 and not (S_52 = 1 or S_48 = 1) or S_15 = 1 and not (S_52 = 1 or S_48 = 1); otherwise 0
   inputs: P2 [cytosol] (activates), IFNG [cytosol] (activates), Apoptosis [cytosol] (inhibits), Stimuli2 [extracellular] (inhibits)
   IFNG positively regulates P2 [1]. P2 positively regulates P2 [1]. Apoptosis negatively regulates P2 [1]. Stimuli2 negatively regulates P2 [1].
- FYN [cytosol]: level 1 if S_14 = 1 and not (S_52 = 1) or S_8 = 1 and not (S_52 = 1); otherwise 0
   inputs: TCR [cytosol] (activates), Apoptosis [cytosol] (inhibits), IL2RB [cytosol] (activates)
   TCR positively regulates FYN [1, 2]. IL2RB positively regulates FYN [1, 3]. Apoptosis negatively regulates FYN [1].
- IL2 [cytosol]: level 1 if S_16 = 1 and not (S_52 = 1 or S_11 = 1) or S_33 = 1 and not (S_52 = 1 or S_11 = 1) or S_43 = 1 and not (S_52 = 1 or S_11 = 1); otherwise 0
   inputs: Apoptosis [cytosol] (inhibits), NFAT [cytosol] (activates), STAT3 [cytosol] (activates), TBET [cytosol] (inhibits), NFKB [cytosol] (activates)
   STAT3 positively regulates IL2 [1]. NFAT positively regulates IL2 [1, 3]. NFKB positively regulates IL2 [1, 3, 4, 5]. Apoptosis negatively regulates IL2 [1]. TBET negatively regulates IL2 [1, 2].
- PI3K [cytosol]: level 1 if S_23 = 1 and not (S_52 = 1) or S_19 = 1 and not (S_52 = 1); otherwise 0
   inputs: PDGFR [cytosol] (activates), Apoptosis [cytosol] (inhibits), RAS [cytosol] (activates)
   RAS or PDGFR independently positively regulate PI3K [1, 2, 3]. Apoptosis negatively regulates PI3K [1].
- FLIP [cytosol]: level 1 if S_17 = 1 and S_15 = 1 and not (S_54 = 1 or S_52 = 1) or S_33 = 1 and not (S_54 = 1 or S_52 = 1); otherwise 0
   inputs: DISC [cytosol] (inhibits), CREB [cytosol] (activates), IFNG [cytosol] (activates), Apoptosis [cytosol] (inhibits), NFKB [cytosol] (activates)
   NFKB positively regulates FLIP [1, 2]. CREB in conjunction with IFNG positively regulates FLIP [1, 3, 4]. Apoptosis negatively regulates FLIP [1]. DISC negatively regulates FLIP [1].
- TNF [cytosol]: level 1 if S_33 = 1 and not (S_52 = 1); otherwise 0
   inputs: Apoptosis [cytosol] (inhibits), NFKB [cytosol] (activates)
   NFKB positively regulates TNF [1, 2]. Apoptosis negatively regulates TNF [1]
- LCK [cytosol]: level 1 if S_60 = 1 and not (S_52 = 1) or S_14 = 1 and not (S_52 = 1 or S_61 = 1) or S_8 = 1 and not (S_52 = 1 or S_61 = 1); otherwise 0
   inputs: CD45 [extracellular] (activates), TCR [cytosol] (activates), Apoptosis [cytosol] (inhibits), IL2RB [cytosol] (activates), ZAP70 [cytosol] (inhibits)
   CD45 activates LCK [1, 2, 5]. IL2RB activates LCK [1, 7]. TCR activates LCK [1, 2, 4, 5, 6]. Apoptosis negatively regulates LCK [1]. ZAP70 negatively regulates LCK [1]
- P27 [cytosol]: level 1 if S_16 = 1 and not (S_52 = 1); otherwise 0
   inputs: Apoptosis [cytosol] (inhibits), STAT3 [cytosol] (activates)
   STAT3 positively regulates p27 [1, 2]. Apoptosis negatively regulates p27 [1].
- TPL2 [cytosol]: level 1 if S_35 = 1 and not (S_52 = 1) or S_27 = 1 and S_29 = 1 and not (S_52 = 1); otherwise 0
   inputs: TNF [cytosol] (activates), TAX [extracellular] (activates), Apoptosis [cytosol] (inhibits), PI3K [cytosol] (activates)
   TAX positively regulates Tpl2 [1, 4]. PI3K in conjunction with TNF positively regulates Tpl2 [1, 2, 3]. Apoptosis negatively regulates Tpl2 [1].
- NFKB [cytosol]: level 1 if S_32 = 1 and not (S_52 = 1) or S_27 = 1 and not (S_52 = 1) or S_28 = 1 and S_22 = 1 and S_1 = 1 and not (S_52 = 1); otherwise 0
   inputs: IAP [cytosol] (activates), TPL2 [cytosol] (activates), Apoptosis [cytosol] (inhibits), FLIP [cytosol] (activates), PI3K [cytosol] (activates), TRADD [cytosol] (activates)
   PI3K positively regulates NFKB [1]. TPL2 positively regulates NFKB [1]. FLIP in conjunction with TRADD and IAP positively regulates NFKB [1, 2]. Apoptosis negatively regulates NFKB [1].
- IFNGT [cytosol]: level 1 if S_43 = 1 and not (S_52 = 1) or S_11 = 1 and not (S_52 = 1) or S_16 = 1 and not (S_52 = 1); otherwise 0
   inputs: NFAT [cytosol] (activates), Apoptosis [cytosol] (inhibits), STAT3 [cytosol] (activates), TBET [cytosol] (activates)
   STAT3 positively regulates IFNGT [1]. NFAT positively regulates IFNGT [1, 2]. TBET positively regulates IFNGT [1, 3]. Apoptosis negatively regulates IFNGT [1].
- Fas [cytosol]: level 1 if S_53 = 1 and S_44 = 1 and not (S_52 = 1 or S_9 = 1); otherwise 0
   inputs: sFas [cytosol] (inhibits), Apoptosis [cytosol] (inhibits), FasL [cytosol] (activates), FasT [cytosol] (activates)
   FasT in conjunction with FasL positively regulates FAS [1, 2]. Apoptosis negatively regulates Fas [1]. sFAS negatively regulates Fas [1, 3]
- Proliferation [cytosol]: level 1 if S_16 = 1 and not (S_52 = 1 or S_31 = 1); otherwise 0
   inputs: Apoptosis [cytosol] (inhibits), STAT3 [cytosol] (activates), P27 [cytosol] (inhibits)
   STAT3 positively regulates Proliferation [1]. Apoptosis negatively regulates Proliferation [1]. P27 negatively regulates Proliferation [1, 2].
- S1P [cytosol]: level 1 if S_20 = 1 and not (S_52 = 1 or S_7 = 1); otherwise 0
   inputs: Apoptosis [cytosol] (inhibits), SPHK1 [cytosol] (activates), Ceramide [cytosol] (inhibits)
   SPHK1 positively regulates S1P [1, 2, 3]. Apoptosis negatively regulates S1P [1]. Ceramide negatively regulates S1P [1, 4]
- GAP [cytosol]: level 1 if S_19 = 1 and S_41 = 1 and not (S_52 = 1 or S_56 = 1 or S_26 = 1) or S_23 = 1 and not (S_52 = 1 or S_56 = 1 or S_26 = 1); otherwise 0
   inputs: GAP [cytosol] (activates), PDGFR [cytosol] (activates), Apoptosis [cytosol] (inhibits), IL2 [cytosol] (inhibits), RAS [cytosol] (activates), IL15 [extracellular] (inhibits)
   RAS positively regulates GAP [1, 2]. GAP in conjunction with PDGFR positively regulate GAP [1, 3]. Apoptosis negatively regulates GAP [1]. IL15 negatively regulates GAP [1]. IL2 negatively regulates GAP [1].
- NFAT [cytosol]: level 1 if S_27 = 1 and not (S_52 = 1); otherwise 0
   inputs: Apoptosis [cytosol] (inhibits), PI3K [cytosol] (activates)
   PI3K positively regulates NFAT [1]. Apoptosis negatively regulates NFAT [1].
- FasL [cytosol]: level 1 if S_43 = 1 and not (S_52 = 1) or S_16 = 1 and not (S_52 = 1) or S_33 = 1 and not (S_52 = 1) or S_50 = 1 and not (S_52 = 1); otherwise 0
   inputs: Apoptosis [cytosol] (inhibits), NFAT [cytosol] (activates), STAT3 [cytosol] (activates), ERK [cytosol] (activates), NFKB [cytosol] (activates)
   ERK positively regulates FASL [1]. STAT3 positively regulates FASL [1]. NFKB positively regulates FASL [1, 2]. NFAT positively regulates FASL [1, 3]. Apoptosis negatively regulates FASL [1].
- MEK [cytosol]: level 1 if S_23 = 1 and not (S_52 = 1); otherwise 0
   inputs: Apoptosis [cytosol] (inhibits), RAS [cytosol] (activates)
   RAS positively regulates Mek [1]. Apoptosis negatively regulates Mek [1].
- IL2RBT [cytosol]: level 1 if S_50 = 1 and S_11 = 1 and not (S_52 = 1); otherwise 0
   inputs: Apoptosis [cytosol] (inhibits), TBET [cytosol] (activates), ERK [cytosol] (activates)
   ERK and TBET in conjunction activates IL2RBT [1, 2, 3, 4]. Apoptosis negatively regulates IL2RBT [1].
- Cytoskeleton_signaling [cytosol]: level 1 if S_25 = 1 and not (S_52 = 1); otherwise 0
   inputs: Apoptosis [cytosol] (inhibits), FYN [cytosol] (activates)
   FYN positively regulates Cytoskeleton_signaling [1]. Apoptosis negatively regulates Cytoskeleton_signaling [1].
- RANTES [cytosol]: level 1 if S_33 = 1 and not (S_52 = 1); otherwise 0
   inputs: Apoptosis [cytosol] (inhibits), NFKB [cytosol] (activates)
   NFKB positively regulates RANTES [1, 2, 3]. Apoptosis negatively regulates RANTES [1].
- ERK [cytosol]: level 1 if S_45 = 1 and S_27 = 1 and not (S_52 = 1); otherwise 0
   inputs: Apoptosis [cytosol] (inhibits), PI3K [cytosol] (activates), MEK [cytosol] (activates)
   MEK in conjunction with PI3K positively regulates Erk [1, 2, 3]. Apoptosis negatively regulates Erk [1].
- SOCS [cytosol]: level 1 if S_5 = 1 and not (S_52 = 1 or S_56 = 1 or S_26 = 1); otherwise 0
   inputs: Apoptosis [cytosol] (inhibits), IL2 [cytosol] (inhibits), IL15 [extracellular] (inhibits), JAK [cytosol] (activates)
   JAK positively regulates SOCS [1, 2]. Apoptosis negatively regulates SOCS [1]. IL15 negatively regulates SOCS [1]. IL2 negatively regulates SOCS [1]
- Apoptosis [cytosol]: level 1 if S_4 = 1 or S_52 = 1; otherwise 0
   inputs: Apoptosis [cytosol] (activates), Caspase [cytosol] (activates)
   Apoptosis positively regulates Apoptosis [1]. Caspase positively regulates Apoptosis [1].
- FasT [cytosol]: level 1 if S_33 = 1 and not (S_52 = 1); otherwise 0
   inputs: Apoptosis [cytosol] (inhibits), NFKB [cytosol] (activates)
   NFKB positively regulates FasT [1, 2]. Apoptosis negatively regulates FasT [1].
- DISC [cytosol]: level 1 if S_53 = 1 and (S_36 = 1 and not (S_28 = 1) or S_26 = 1 and S_36 = 1 or S_7 = 1) and not (S_52 = 1); otherwise 0
   inputs: Apoptosis [cytosol] (inhibits), IL2 [cytosol] (activates), FLIP [cytosol] (inhibits), Ceramide [cytosol] (activates), FasT [cytosol] (activates), Fas [cytosol] (activates)
   Ceramide positively regulates DISC [1]. FasT in conjunction with either Fas or IL2 activates DISC [1, 2, 3, 4]. FLIP negative regulates DISC [1, 5]. Apoptosis negatively regulates DISC [1].
- PLCG1 [cytosol]: level 1 if S_19 = 1 and not (S_52 = 1) or S_58 = 1 and not (S_52 = 1); otherwise 0
   inputs: PDGFR [cytosol] (activates), Apoptosis [cytosol] (inhibits), GRB2 [cytosol] (activates)
   GRB2 positively regulates PLCG1 [1]. PDGFR positively regulates PLCG1 [1, 2]. Apoptosis negatively regulates PLCG1 [1].
- CTLA4 [cytosol]: level 1 if S_14 = 1 and not (S_52 = 1); otherwise 0
   inputs: TCR [cytosol] (activates), Apoptosis [cytosol] (inhibits)
   TCR positively regulates CTLA4 [1, 2]. Apoptosis negatively regulates CTLA4 [1].
- GRB2 [cytosol]: level 1 if S_8 = 1 and not (S_52 = 1) or S_61 = 1 and not (S_52 = 1); otherwise 0
   inputs: IL2RB [cytosol] (activates), Apoptosis [cytosol] (inhibits), ZAP70 [cytosol] (activates)
   ZAP70 positively regulates Grb2 [1]. IL2RB positively regulates Grb2 [1, 2]. Apoptosis negatively regulates Grb2 [1].
- BclxL [cytosol]: level 1 if S_33 = 1 and not (S_54 = 1 or S_2 = 1 or S_10 = 1 or S_52 = 1) or S_16 = 1 and not (S_54 = 1 or S_2 = 1 or S_10 = 1 or S_52 = 1); otherwise 0
   inputs: DISC [cytosol] (inhibits), Apoptosis [cytosol] (inhibits), STAT3 [cytosol] (activates), BID [cytosol] (inhibits), GZMB [cytosol] (inhibits), NFKB [cytosol] (activates)
   STAT3 positively regulates Bclxl [1]. NFKB positively regulates Bclxl [1, 4, 5].
- ZAP70 [cytosol]: level 1 if S_30 = 1 and not (S_52 = 1 or S_25 = 1); otherwise 0
   inputs: Apoptosis [cytosol] (inhibits), LCK [cytosol] (activates), FYN [cytosol] (inhibits)
   LCK positively regulates ZAP70 [1, 2, 3]. FYN negatively regulates ZAP70 [1]. Apoptosis negatively regulates ZAP70 [1].